FAM135B
Organism: Homo sapiens
Identifier: Q49AJ0
Protein name: Protein FAM135B

Regulation collected from pathway and interaction resources:
1. MYC (Myc proto-oncogene protein) regulates transcription of FAM135B [HTRIdb; PMID 18414489]
2. Binding partners, no direction known: KAT5 [HPRD, SPIKE; PMID 16169070]; ZDHHC17 [HINT, Lit-BM-17; PMID 33961781, 24705354, 26186194]

Intercellular roles and location: intracellular, transmembrane